Delta-aminolevulinic acid dehydratase (gene ALAD, UniProt Q2KIL3, BMDBP00111)

Organism: Bos taurus
Type: enzyme
General function: Coenzyme transport and metabolism

Reactions
5-Aminolevulinic acid => Porphobilinogen + 2 Water

Associated metabolites
Porphobilinogen; 5-Aminolevulinic acid